A KEGG ortholog group

## Functional classification
  KEGG Orthology (KO) > Brite Hierarchies > Protein families: genetic information processing > Transcription factors
  Transcription factors > Eukaryotic type > Helix-turn-helix > Homeo domain ZF

This ortholog is NANOG neighbor homeobox.
KEGG ortholog K24882
Symbol: NANOGNB

## Genes in model organisms
  Homo sapiens (human): NANOGNB

## References
  Dunwell TL and Holland PWH. A sister of NANOG regulates genes expressed in pre-implantation human development. Open Biol 7:170027 (2017) PMID:28446706
